MNXR127858: dihydrotestosterone:NAD+ 17-oxidoreductase

Reaction: NADH (MNXM10) + H(+) (MNXM1) + 5alpha-androstan-3,17-dione (MNXM730559) = 17beta-hydroxy-5alpha-androstan-3-one (MNXM730284) + NAD(+) (MNXM8)
Mass and charge balanced.
Compounds:
- NADH (MNXM10; chebi:57945), C21H27N7O14P2, charge -2, SMILES NC(=O)C1=CN([C@@H]2O[C@H](COP(=O)([O-])OP(=O)([O-])OC[C@H]3O[C@@H](N4C=NC5=C4N=CN=C5N)[C@H](O)[C@@H]3O)[C@@H](O)[C@H]2O)C=CC1
- H(+) (MNXM1; mnx:PROTON), H, charge 1, SMILES [H+]
- 5alpha-androstan-3,17-dione (MNXM730559; chebi:15994), C19H28O2, charge 0, SMILES C[C@]12CCC(=O)C[C@@H]1CC[C@@H]1[C@@H]2CC[C@]2(C)C(=O)CC[C@@H]12
- 17beta-hydroxy-5alpha-androstan-3-one (MNXM730284; chebi:16330), C19H30O2, charge 0, SMILES C[C@]12CCC(=O)C[C@@H]1CC[C@@H]1[C@@H]2CC[C@]2(C)[C@@H](O)CC[C@@H]12
- NAD(+) (MNXM8; chebi:57540), C21H26N7O14P2, charge -1, SMILES NC(=O)C1=CC=C[N+]([C@@H]2O[C@H](COP(=O)([O-])OP(=O)([O-])OC[C@H]3O[C@@H](N4C=NC5=C4N=CN=C5N)[C@H](O)[C@@H]3O)[C@@H](O)[C@H]2O)=C1
EC numbers: 1.1.1.210 (3beta-(or 20alpha)-hydroxysteroid dehydrogenase); 1.1.1.239 (3alpha-(17beta)-hydroxysteroid dehydrogenase (NAD(+))); 1.1.1.357 (3alpha-hydroxysteroid 3-dehydrogenase); 1.1.1.51 (3(or 17)beta-hydroxysteroid dehydrogenase); 1.1.1.62 (17beta-estradiol 17-dehydrogenase)

The same reaction in each source database:
- KEGG R13221 (dihydrotestosterone:NAD+ 17-oxidoreductase): 5alpha-Androstane-3,17-dione + NADH + H+ <=> Dihydrotestosterone + NAD+
- MetaCyc RXN-22016: 5alpha-dihydrotestosterone + NAD+ <=> 5alpha-androstanedione + NADH + H+
- Rhea 41992: 17beta-hydroxy-5alpha-androstan-3-one + NAD(+) = 5alpha-androstan-3,17-dione + NADH + H(+)
- SABIO-RK 11209: NAD+ + 5alpha-Androstane-17beta-ol-3-one = NADH + H+ + 5alpha-Androstane-3,17-dione
